Protein: XAF1 (XIAP associated factor 1)
Species: Homo sapiens
Database: PhosphoSitePlus regulatory sites
Protein type: Apoptosis; Tumor suppressor
UniProt: Q6GPH4

Modified sites with a known effect (1):
- S252 phosphorylation: SEPKPRTsSPRGDKA | function: intracellular localization | process: transcription, induced | PMID 37595039
